SPDYE7P (Homo sapiens): relations recorded in Comparative Toxicogenomics Database

SPDYE7P is affected by Lactic Acid [PMID 30851411]; N,N-diethyl-m-toluamide [PMID 28991164]; cadmium atom [PMID 24376830]; cisplatin [PMID 27594783]; dicrotophos [PMID 28302478]; fipronil [PMID 28991164]; sunitinib [PMID 31533062].